Pathway: 1-deoxy-D-xylulose 5-phosphate biosynthesis
Organism: Cupriavidus taiwanensis (strain DSM 17343 / BCRC 17206 / CCUG 44338 / CIP 107171 / LMG 19424 / R1) (Ralstonia taiwanensis (strain LMG 19424))

Class: Metabolic intermediate biosynthesis

Sub-pathway: 1-deoxy-D-xylulose 5-phosphate from D-glyceraldehyde 3-phosphate and pyruvate
Step 1 of 1: 1-deoxy-D-xylulose-5-phosphate synthase, gene dxs (RALTA_A2235), UniProt B3R5H4, EC 2.2.1.7
  D-glyceraldehyde 3-phosphate + pyruvate + H(+) = 1-deoxy-D-xylulose 5-phosphate + CO2 [RHEA:12605]
  Cofactors: Mg(2+), thiamine diphosphate
  Function: Catalyzes the acyloin condensation reaction between C atoms 2 and 3 of pyruvate and glyceraldehyde 3-phosphate to yield 1-deoxy-D-xylulose-5-phosphate (DXP).
  Evidence for the pathway: by sequence model
